bdm-sra
Escherichia coli K-12 MG1655, RegulonDB 14.5

Location: 1555826-1556280, reverse strand
Promoter sequences: the transcription start is the capital letter

Genes in order:
1. bdm (b1481): biofilm-dependent modulation protein
2. sra (b1480): ribosome-associated protein Sra

Transcription units:
- sra, from promoter srap (sigma38), start -83 from sra, sequence acgatcaattatgtggtcagtggccagcaccctacgctttaaggtgctatgcttgatcggCaacctaatttaggggtttag; activated by ppGpp, IHF, Fis; repressed by OmpR-P. Weak evidence, PMID 11292794.
- bdm, sra, from promoter bdmp, start -60 from bdm, sequence aaaatcatcaaccaggactaatcttaacaacgaagcggcaaatatttgccatgctgaatgTgctttataaatctgcgatcc; activated by RcsB-phosphorylated. Strong evidence, PMID 15901715, 23421615.
